A compound

Properties
* Formula: C14H19N4O9P
* Exact mass: 418.0890
* Mol weight: 418.30

Reactions
* this compound + H2O <=> IMP + Butanoic acid (R01690, EC 3.6.1.20)

Pathways
* Purine metabolism (map00230)

Name of this compound: 5'-Butyrylphosphoinosine
KEGG compound C06435
Also called: Inosine 5'-phosphobutyrate

Cross-references
* PubChem: 8669
* ChEBI: 1956
* NIKKAJI: J2.767.314G
